HINFP (histone H4 transcription factor)
Signalling relations curated in SPIKE. Organism: Homo sapiens.

- Upstream: NPAT activates (+) HINFP by physical interaction [Medina 2007, PMID 17974976]
- Upstream: NPAT activates (+) the regulation of H4 by HINFP by transcription regulation, acting on HINFP [Medina 2008, PMID 18850719] [Medina 2007, PMID 17974976]
- Downstream: HINFP activates (+) PRKDC by transcription regulation [Medina 2007, PMID 17974976]
- Downstream: HINFP activates (+) CKS2 by transcription regulation [Medina 2007, PMID 17974976]
- Downstream: HINFP activates (+) H4 by transcription regulation, acting on H4C15 [Medina 2007, PMID 17974976]
- Downstream: HINFP activates (+) ATM by transcription regulation [Medina 2007, PMID 17974976]
- Interacts with: MBD2 (IP) [PMID 11553631]; TRAF2 (Y2H) [PMID 16189514, 17145710]